Reaction: cathinone = cathine
Not balanced or not checked.
Compounds:
- cathinone (MNXM3559; chebi:4110), C9H11NO, charge 0, SMILES C[C@H](N)C(=O)C1=CC=CC=C1
- cathine (MNXM5856; chebi:4109), C9H13NO, charge 0, SMILES C[C@H](N)[C@@H](O)C1=CC=CC=C1

The same reaction in each source database:
- KEGG: Cathinone <=> D-Cathine
- ModelSEED: 2 H+ + Cathinone = Cathine

Names: R08464

Source identifiers: KEGG R08464, ModelSEED rxn12109
MetaNetX MNXR112009
